# ATP-binding cassette, subfamily B (MDR/TAP), member 6
KEGG ortholog K05661
Symbol: ABCB6

## Pathways
  ABC transporters (map02010)

## Diseases
  Hereditary stomatocytosis (H00232)
  Microphthalmia (H01027)
  Familial pseudohyperkalemia (H02001)
  Dyschromatosis universalis hereditaria (H02350)

## Functional classification
  KEGG Orthology (KO) > Brite Hierarchies > Protein families: signaling and cellular processes > Transporters
  Transporters > ABC transporters, eukaryotic type > ABCB (MDR/TAP) subfamily > ABCB6, 7 subgroups

## Genes in model organisms
  Homo sapiens (human): ABCB6
  Mus musculus (house mouse): Abcb6
  Drosophila melanogaster (fruit fly): Hmt-1
  Caenorhabditis elegans (nematode): hmt-1
  Rattus norvegicus (rat): Abcb6
  Danio rerio (zebrafish): abcb6b, abcb6a

## Cross-references
  TC: 3.A.1.210

## References
  Mitsuhashi N et al. MTABC3, a novel mitochondrial ATP-binding cassette protein involved in iron homeostasis. J Biol Chem 275:17536-40 (2000) doi:10.1074/jbc.275.23.17536
